# Sema4c
Organism: Mus musculus
Protein name: Semaphorin-4C

Receptors in cell-cell communication lists:
- Plxnb2 (Plexin-B2): listed by Cain 2020, CellChatDB v2, CellTalkDB, ConnectomeDB2025, LIANA mouse consensus, OmniPath ligrecextra, Skelly 2018; SEMA4 signalling; cell-cell contact; PMID 27533782, 21122816, 17554007, 24043639, 29555978, 26633812